# ATRN
Organism: Homo sapiens
Protein name: Attractin

Ligands in cell-cell communication lists:
- ASIP (Agouti-signaling protein): listed by Baccin 2019 (via LIANA), CellTalkDB, Cellinker (via LIANA), ConnectomeDB2025, EMBRACE (via LIANA), HPMR (via LIANA), LIANA consensus, LRdb, NicheNet v1, NicheNet v2, OmniPath ligrecextra, Ramilowski 2015, connectomeDB2020, iTALK; secreted ligand; inferred from the human pair; literature supported; stimulation; PMID 11137996
- AGRP (Agouti-related protein): listed by Kirouac 2010 (via LIANA), OmniPath ligrecextra
- GSTP1 (Glutathione S-transferase P): listed by NicheNet v1; predicted